Automatic matches of the figure's words to Homo sapiens gene names (unchecked): TNC, MYB, IRS1, FLNC, ADCY10, EFNA1, PTGS2, DLL4, BMP2, RAPGEF3, SOCS1, SEMA4A, CFTR, WNT7A, EFNB2, CTSK, NCF2, SEMA3B, NCF1, FOSB, VANGL2

Caption: Analysis of 219 hub genes with degree ≥10. GO biological process analysis using the BinGo plug-in of Cytoscape (A). KEGG pathway analysis using the ClueGo plug-in of Cytoscape (B). Volcano plot of the enriched pathways with P values and enrichment scores (C). Altered genes in the Wnt signaling pathway (D). Altered genes in the MAPK signaling pathway (E). Orange and cyan rectangles indicate the upregulation and downregulation of genes, respectively, after the ACK1 gene knockdown. Only DEGs (fold change ≥2 and adjusted P value <0.001) are colored.
Paper: Identification of downstream signaling cascades of ACK1 and prognostic classifiers in non-small cell lung cancer. Jinhong Zhu, et al. Aging (Albany NY). 2021 Feb 15;13(3):4482-4502. PMC7906148, F4
Pathway figure: Analysis of 219 hub genes with degree ≥10
